MNXR99610: Ferredoxin---NADP+ reductase

Reaction: a reduced ferredoxin [iron-sulfur] cluster [side 1] + NADP(+) [side 2] = an oxidized ferredoxin [iron-sulfur] cluster [side 1] + NADPH [side 2]
Not balanced or not checked. Transport between compartments.
Compounds:
- a reduced ferredoxin [iron-sulfur] cluster (MNXM169; metacycM:Reduced-ferredoxins), Fe2S2*8, charge 1, SMILES [*][*][Fe+2]1([*][*])[S-2][Fe+3]([*][*])([*][*])[S-2]1
- NADP(+) (MNXM5; chebi:58349), C21H25N7O17P3, charge -3, SMILES NC(=O)C1=CC=C[N+]([C@@H]2O[C@H](COP(=O)([O-])OP(=O)([O-])OC[C@H]3O[C@@H](N4C=NC5=C4N=CN=C5N)[C@H](OP(=O)([O-])[O-])[C@@H]3O)[C@@H](O)[C@H]2O)=C1
- an oxidized ferredoxin [iron-sulfur] cluster (MNXM178; metacycM:Oxidized-ferredoxins), Fe2S2*8, charge 2, SMILES [*][*][Fe+3]1([*][*])[S-2][Fe+3]([*][*])([*][*])[S-2]1
- NADPH (MNXM738702; chebi:57783), C21H26N7O17P3, charge -4, SMILES NC(=O)C1=CN([C@@H]2O[C@H](COP(=O)([O-])OP(=O)([O-])OC[C@H]3O[C@@H](N4C=NC5=C4N=CN=C5N)[C@H](OP(=O)([O-])[O-])[C@@H]3O)[C@@H](O)[C@H]2O)C=CC1

The same reaction in each source database:
- BiGG FNORh (Ferredoxin---NADP+ reductase): Oxidized ferredoxin [u] + H+ [chloroplast] + Nicotinamide adenine dinucleotide phosphate - reduced [chloroplast] = Reduced ferredoxin [u] + Nicotinamide adenine dinucleotide phosphate [chloroplast]
